Pathway figure: Key Role of the WNT/Beta-Catenin Pathway in Metabolic Reprogramming in Cancers under Normoxic Conditions
Paper: The Key Role of the WNT/β-Catenin Pathway in Metabolic Reprogramming in Cancers under Normoxic Conditions. Alexandre Vallée, et al. Cancers (Basel). 2021 Nov;13(21):5557. PMC8582658, F4

Caption: Interplay between the WNT/β-catenin pathway, aerobic glycolysis and autophagy. The interactions between WNT, PI3K/Akt pathway, mTORC1, HIF and JNK result in stimulating both glycolysis and autophagy, involving several glycolytic enzymes (including, glucose, G6P, F6P, FDP, PEP, pyruvate producing lactate over the cell by MCT). Abbreviations: G-6-P: glucose 6 phosphate, F-6-P: fructose 6 phosphate, FDP: fructose diphosphate, PFK: phosphofructokinase, PEP: phosphoenolpyruvate, JNK: Jun N-terminal kinase, HIF: hypoxic inducible factor, mTORC1: mechanistic target of rapamycin C1.
